# Aurora B

Organism: Mus musculus
Source: Phospho.ELM

Substrates and sites (2):
- P84244: S11 MARTKQTARKSTGGKAPRKQL; PMID 16179389, 11784863
- Vim (vimentin): S73 TRSSAVRLRSSVPGVRLLQDS; PMID 12458200
